Lipoprotein biosynthesis (signal peptide cleavage) in Staphylococcus aureus (strain bovine RF122 / ET3-1)

Class: Protein modification

Member: Lipoprotein signal peptidase, gene lspA (SAB1060), UniProt Q2YXH2, EC 3.4.23.36
  Release of signal peptides from bacterial membrane prolipoproteins. Hydrolyzes -Xaa-Yaa-Zaa-|-(S,diacylglyceryl)Cys-, in which Xaa is hydrophobic (preferably Leu), and Yaa (Ala or Ser) and Zaa (Gly or Ala) have small, neutral side chains.
  Location: Cell membrane; Multi-pass membrane protein
  Function: This protein specifically catalyzes the removal of signal peptides from prolipoproteins.
  Evidence for the pathway: by sequence model
